pirinixic acid
Cavia porcellus, Comparative Toxicogenomics Database, MeSH C006253

Interactions in context:
- pirinixic acid binds to and results in increased activity of PPARA protein (PMID 20472647)
